CAPS (calcyphosine)
Signalling relations curated in SPIKE. Organism: Homo sapiens.

Interacts with: LUC7L2 (Y2H) [PMID 16169070]